Target: ELFN1
Organism: Homo sapiens
Identifier: P0C7U0
Protein name: Protein ELFN1

Regulation collected from pathway and interaction resources:
1. FLT1 (Vascular endothelial growth factor receptor 1) acts on ELFN1 [Cellinker; PMID 32589946]

Intercellular roles and location: adhesion, cell adhesion, cell surface, ecm, extracellular, intracellular, plasma membrane, plasma membrane transmembrane, transmembrane